Reaction: H2O + cis-4-(1'-Hydroxynaphth-2'-yl)-2-oxobut-3-enoate <-> Pyruvate + 1-Hydroxy-2-naphthaldehyde (SABIO-RK)
Pathways: Degradation of aromatic compounds; Metabolic pathways; Microbial metabolism in diverse environments; Polycyclic aromatic hydrocarbon degradation
KEGG Reaction: R05648